Flavonoids in inhibiting retinal cell apoptosis
Lycium barbarum L.: a potential botanical drug for preventing and treating retinal cell apoptosis. Meng Xiong, et al. Front Pharmacol. 2025;16(NA). PMC11965601, F3

Mechanism of flavonoids in inhibiting retinal cell apoptosis. Rutin can enhance NRF2 expression by activating the ERK1/2 signaling pathway, thereby inhibiting the production of ROS in retinal cells. Rutin can reduce the levels of inflammatory factors, including TNF-α, IL-1β, and IL-6, in tissues, thereby alleviating inflammatory stimulation on retinal cells. Rutin can promote the expression of BDNF and NGF, thereby exhibiting anti-apoptotic activity. Quercetin inhibits A2E formation, reduces 4-HNE release, and thus prevents photooxidation processes in the retina. Quercetin can inhibit inflammatory signaling pathways and reduce the levels of TNF-α, ICAM-1, and MMP-9, thereby suppressing inflammatory responses. Kaempferol can significantly reduce the levels of ROS and MDA and increase the levels of GSH and MnSOD, thereby reducing cellular oxidative stress damage. Kaempferol can reduce the production of inflammatory factors TNF-α and IL-1β and significantly lower the levels of Bcl-2, caspase-1, and caspase-3, thereby inhibiting retinal cell apoptosis By Figdraw

Text mining of the figure suggests these Homo sapiens genes: ICAM1, BDNF, NGF
